Reaction: dopaxanthin:oxygen oxidoreductase
KEGG reaction R08828

## Equation
2 Dopaxanthin + Oxygen <=> 2 Dopaxanthin quinone + 2 H2O

## Compounds
H2O (C00001, H2O)
Oxygen (C00007, O2)
Dopaxanthin (C08543, C18H18N2O8)
Dopaxanthin quinone (C17753, C18H16N2O8)

## Substrate-product pairs
Dopaxanthin / Dopaxanthin quinone (RC00180)

## Pathways
Betalain biosynthesis (map00965)
Biosynthesis of secondary metabolites (map01110)

## Enzymes
(EC 1.10.3.-)
